An enzyme

[Reaction]
- ATP + choline = ADP + phosphocholine

[Reactions in KEGG]
- ATP + Choline <=> ADP + Choline phosphate (R01021)

[Substrates]
- ATP; choline

[Products]
- ADP; phosphocholine

[Pathways]
- Teichoic acid biosynthesis (map00552)
- Glycerophospholipid metabolism (map00564)
- Metabolic pathways (map01100)

This enzyme is choline kinase.
EC 2.7.1.32
Class: Transferases > Transferring phosphorus-containing groups > Phosphotransferases with an alcohol group as acceptor
Systematic name: ATP:choline phosphotransferase
Also called: choline kinase (phosphorylating); choline phosphokinase; choline-ethanolamine kinase

[Comment]
- Ethanolamine and its methyl and ethyl derivatives can also act as acceptors.

[Orthologs]
- choline kinase (CKI1, K00866): budding yeast CKI1
- choline/ethanolamine kinase (CHK, K14156): human CHKA, CHKB; Arabidopsis CK1, AT1G74320, AT4G09760
- choline kinase (licA, K25657)

[History]
- EC 2.7.1.32 created 1961

[References]
- Hayashi SI and Lin EC. Purification and properties of glycerol kinase from Escherichia coli. J Biol Chem 242:1030-5 (1967) PMID:5335908
- WITTENBERG J and KORNBERG A. Choline phosphokinase. J Biol Chem 202:431-44 (1953) PMID:13061469
